Pathway figure: Clinico-genetic Analysis of Adenosine Signaling Pathway in Drug-Resistant Epilepsy
Paper: Clinico-genetic Analysis of Adenosine Signaling Pathway in Drug-Resistant Epilepsy. Vikas Dhiman, et al. Ann Indian Acad Neurol. 2025;28(1). PMC11892979, F1
Automatic matches of the figure's words to Homo sapiens gene names (unchecked): NT5E, ADARB1, ADK, ADORA1, MAPK1, CREB1

Caption: Schematic representation of adenosine signaling pathway
